Cndp2 (MGI:MGI:1913304)
Organism: Mus musculus
Type: Gene Ontology causal activity model

Annotated activities:
- Cndp2 has dipeptidase activity [direct assay: PMID 4187938]
- Cndp2 acts causally upstream of or within proteolysis [sequence orthology: PMID 12473676]
- Cndp2 has peptidase activity [direct assay: PMID 1235912]
Other statements:
- Cndp2 (located in cytosol) [sequence orthology: PMID 12473676]